Hexosamine biosynthesis pathway (HBP) and associated glycosylation processes
Osmolality‐Independent Impact of Sodium on Glycosylation of an Fc‐Fusion Protein and the Hexosamine Biosynthesis Pathway in a Chinese Hamster Ovary Cell Line. Jason Reiniger, et al. Biotechnol J. 2026 Jun 17;21(6). PMC13274331, F1

Overview of the hexosamine biosynthesis pathway (HBP) and associated glycosylation processes. In the first and rate‐limiting step of the HBP, fructose‐6‐phosphate (Fructose‐6‐P) and glutamine (Gln) are converted to glucosamine‐6‐phosphate (GlcN‐6‐P) by glutamine‐fructose‐6‐phosphate transaminase (GFAT). Uridine diphosphate N‐acetylglucosamine (UDP‐GlcNAc) is the end product of the HBP and is an important substrate in N‐glycosylation and O‐GlcNAcylation. UDP‐GlcNAc is also converted to uridine diphosphate N‐acetylgalactosamine (UDP‐GalNAc) which is the substrate required for the initial step in mucin‐type O‐glycosylation. Fructose‐1,6‐P2, fructose‐1,6‐bisphosphate; Fructose‐6‐P, fructose‐6‐phosphate; GALE, UDP‐glucose‐4‐epimerase; GALNT, GalNAc transferase; GFAT, glutamine‐fructose‐6‐phosphate transaminase; G0, G0 glycoform; GlcN‐6‐P, glucosamine‐6‐phosphate; GlcNAc, N‐acetylglucosamine; GlcNAc‐1‐P, N‐acetylglucosamine‐1‐phosphate; GlcNAc‐6‐P, N‐acetylglucosamine‐6‐phosphate; Glu, glutamate; Gln, glutamine; GnT1/2/4/5, glucosamine transferase 1/2/4/5; HK, hexokinase; MAN2, mannosidase 2; Man5, mannose‐5 glycoform; OGA, O‐GlcNAcase; OGT, O‐GlcNAc transferase; PFK, phosphofructokinase; UDP‐GalNAc, uridine diphosphate N‐acetylgalactosamine; UDP‐GlcNAc, uridine diphosphate N‐acetylglucosamine

Automatic matches of the figure's words to Homo sapiens gene names (unchecked): OGA, OGT, GALE
